Pathway figure: Gene–metabolite interaction network associated with intramuscular fat (IMF) in LYB chicken breast
Paper: Multiomics Integration
Reveals Rearing System-Induced
Variations in Volatile Organic Compounds, Metabolites, and Meat Quality
of Lueyang Black-Bone Chickens. Tao Li, et al. J Agric Food Chem. 2025 Oct 29;73(45). PMC12616692, F10
Text mining of the figure suggests these Homo sapiens genes: DAG1, PLA2G15, PLPP2, MBOAT2, CCL5, CCL4, TLR6, TLR4, TLR2, CASP8, HADHB, PDC

Caption: Gene–metabolite interaction network associated with intramuscular fat (IMF) in LYB chicken breast. (A) WGCNA-derived network of key genes and differential metabolites significantly correlated with IMF (|r| > 0.6, P < 0.05). Node shape denotes feature type (circle, gene; diamond, metabolite; square, KEGG pathway). (B) Glycerophospholipid metabolism (Kennedy pathway) with heatmap showing log2-fold change of DEGs in CR vs FR comparisons across four ages. (C) Acylcarnitine-mediated mitochondrial fatty acid transport and β-oxidation pathway. (D) Signaling pathways involved in glycerophospholipid metabolites. Correlation network constructed from WGCNA; DEGs identified by DESeq2 (Fold change >1.5, adjusted P < 0.05). Metabolite data from OPLS-DA (VIP > 1)
